Curated chemical-gene interactions, Comparative Toxicogenomics Database
Organism: Mus musculus

Interactions in context:
- the compound inhibits the reaction [[Lipopolysaccharides co-treated with Galactosamine] results in decreased expression of CAT protein] (PMID 35691465)
- zinc protoporphyrin inhibits the reaction [the compound inhibits the reaction [[Lipopolysaccharides co-treated with Galactosamine] results in decreased expression of CAT protein]] (PMID 35691465)
- the compound inhibits the reaction [[Lipopolysaccharides co-treated with Galactosamine] results in increased expression of CCL2 protein] (PMID 35691465)
- zinc protoporphyrin inhibits the reaction [the compound inhibits the reaction [[Lipopolysaccharides co-treated with Galactosamine] results in increased expression of CCL2 protein]] (PMID 35691465)
- the compound promotes the reaction [[Lipopolysaccharides co-treated with Galactosamine] results in increased expression of GCLC mRNA] (PMID 35691465)
- the compound promotes the reaction [[Lipopolysaccharides co-treated with Galactosamine] results in increased expression of GCLM mRNA] (PMID 35691465)
- the compound promotes the reaction [[Lipopolysaccharides co-treated with Galactosamine] results in increased expression of HMOX1 mRNA] (PMID 35691465)
- the compound promotes the reaction [[Lipopolysaccharides co-treated with Galactosamine] results in increased expression of HMOX1 protein] (PMID 35691465)
- zinc protoporphyrin inhibits the reaction [the compound promotes the reaction [[Lipopolysaccharides co-treated with Galactosamine] results in increased expression of HMOX1 mRNA]] (PMID 35691465)
- zinc protoporphyrin inhibits the reaction [the compound promotes the reaction [[Lipopolysaccharides co-treated with Galactosamine] results in increased expression of HMOX1 protein]] (PMID 35691465)
- the compound inhibits the reaction [[Lipopolysaccharides co-treated with Galactosamine] results in increased expression of IL1B mRNA] (PMID 35691465)
- the compound inhibits the reaction [[Lipopolysaccharides co-treated with Galactosamine] results in increased expression of IL1B protein] (PMID 35691465)
- zinc protoporphyrin inhibits the reaction [the compound inhibits the reaction [[Lipopolysaccharides co-treated with Galactosamine] results in increased expression of IL1B protein]] (PMID 35691465)
- the compound inhibits the reaction [[Lipopolysaccharides co-treated with Galactosamine] results in increased expression of IL6 mRNA] (PMID 35691465)
- the compound inhibits the reaction [[Lipopolysaccharides co-treated with Galactosamine] results in increased expression of IL6 protein] (PMID 35691465)
- zinc protoporphyrin inhibits the reaction [the compound inhibits the reaction [[Lipopolysaccharides co-treated with Galactosamine] results in increased expression of IL6 protein]] (PMID 35691465)
- the compound promotes the reaction [[Lipopolysaccharides co-treated with Galactosamine] results in increased degradation of KEAP1 protein] (PMID 35691465)
- the compound promotes the reaction [[Lipopolysaccharides co-treated with Galactosamine] results in increased expression of NQO1 protein] (PMID 35691465)
- the compound inhibits the reaction [[Lipopolysaccharides co-treated with Galactosamine] results in increased expression of TNF mRNA] (PMID 35691465)
- the compound inhibits the reaction [[Lipopolysaccharides co-treated with Galactosamine] results in increased expression of TNF protein] (PMID 35691465)
- zinc protoporphyrin inhibits the reaction [the compound inhibits the reaction [[Lipopolysaccharides co-treated with Galactosamine] results in increased expression of TNF protein]] (PMID 35691465)

Effects on cell and tissue processes:
- the compound inhibits the reaction [[Lipopolysaccharides co-treated with Galactosamine] results in decreased cytoplasmic sequestering of NF-kappaB], in Liver (PMID 35691465)
- the compound inhibits the reaction [[Lipopolysaccharides co-treated with Galactosamine] results in increased glutathione metabolic process], in Liver (PMID 35691465)
- the compound inhibits the reaction [[[Lipopolysaccharides co-treated with Galactosamine] results in increased glutathione metabolic process] which results in decreased abundance of Glutathione], in Liver (PMID 35691465)
- zinc protoporphyrin inhibits the reaction [the compound inhibits the reaction [[Lipopolysaccharides co-treated with Galactosamine] results in increased glutathione metabolic process]], in Liver (PMID 35691465)
- zinc protoporphyrin inhibits the reaction [the compound inhibits the reaction [[[Lipopolysaccharides co-treated with Galactosamine] results in increased glutathione metabolic process] which results in decreased abundance of Glutathione]], in Liver (PMID 35691465)
- the compound promotes the reaction [[Lipopolysaccharides co-treated with Galactosamine] results in increased hemoglobin metabolic process], in Liver (PMID 35691465)
- the compound promotes the reaction [[[Lipopolysaccharides co-treated with Galactosamine] results in increased hemoglobin metabolic process] which results in increased abundance of Bilirubin], in Liver (PMID 35691465)
- the compound promotes the reaction [[[Lipopolysaccharides co-treated with Galactosamine] results in increased hemoglobin metabolic process] which results in increased abundance of Carbon Monoxide], in Liver (PMID 35691465)
- zinc protoporphyrin inhibits the reaction [the compound promotes the reaction [[Lipopolysaccharides co-treated with Galactosamine] results in increased hemoglobin metabolic process]], in Liver (PMID 35691465)
- zinc protoporphyrin inhibits the reaction [the compound promotes the reaction [[[Lipopolysaccharides co-treated with Galactosamine] results in increased hemoglobin metabolic process] which results in increased abundance of Bilirubin]], in Liver (PMID 35691465)
- zinc protoporphyrin inhibits the reaction [the compound promotes the reaction [[[Lipopolysaccharides co-treated with Galactosamine] results in increased hemoglobin metabolic process] which results in increased abundance of Carbon Monoxide]], in Liver (PMID 35691465)
- the compound inhibits the reaction [[Lipopolysaccharides co-treated with Galactosamine] results in increased lipid oxidation], in Liver (PMID 35691465)
- the compound inhibits the reaction [[[Lipopolysaccharides co-treated with Galactosamine] results in increased lipid oxidation] which results in increased abundance of Malondialdehyde], in Liver (PMID 35691465)
- zinc protoporphyrin inhibits the reaction [the compound inhibits the reaction [[Lipopolysaccharides co-treated with Galactosamine] results in increased lipid oxidation]], in Liver (PMID 35691465)
- zinc protoporphyrin inhibits the reaction [the compound inhibits the reaction [[[Lipopolysaccharides co-treated with Galactosamine] results in increased lipid oxidation] which results in increased abundance of Malondialdehyde]], in Liver (PMID 35691465)
- [zinc protoporphyrin results in increased negative regulation of response to drug] which results in decreased susceptibility to the compound, in Liver (PMID 35691465)
- the compound inhibits the reaction [[Lipopolysaccharides co-treated with Galactosamine] results in increased negative regulation of superoxide dismutase activity], in Liver (PMID 35691465)
- zinc protoporphyrin inhibits the reaction [the compound inhibits the reaction [[Lipopolysaccharides co-treated with Galactosamine] results in increased negative regulation of superoxide dismutase activity]], in Liver (PMID 35691465)
- the compound inhibits the reaction [[Lipopolysaccharides co-treated with Galactosamine] results in increased positive regulation of protein localization to nucleus], in Liver (PMID 35691465)
- the compound inhibits the reaction [[[Lipopolysaccharides co-treated with Galactosamine] results in increased positive regulation of protein localization to nucleus] which affects the localization of RELA protein], in Liver (PMID 35691465)
- the compound promotes the reaction [[Lipopolysaccharides co-treated with Galactosamine] results in increased positive regulation of protein localization to nucleus], in Liver (PMID 35691465)
- the compound promotes the reaction [[[Lipopolysaccharides co-treated with Galactosamine] results in increased positive regulation of protein localization to nucleus] which affects the localization of NFE2L2 protein], in Liver (PMID 35691465)

Compound: 8-oxoberberine (MeSH C103789)
